MUC21 (Homo sapiens): relations recorded in Comparative Toxicogenomics Database

MUC21 is affected by Resveratrol [PMID 23557933]; benzo[a]pyrene [PMID 27901495, 30157460]; bisphenol A [PMID 31601247]; fulvestrant [PMID 31601247]; paracetamol [PMID 22230336].